# Amine group addition: reactions of human microbiome metabolites

Source: MiMeDB, the Microbial Metabolites Database

## Reactions (main precursor => main product)
S-Adenosylmethionine => 7,8-Diaminononanoate; enzyme: Adenosylmethionine-8-amino-7-oxononanoate aminotransferase; found in 1 microbe, among them Escherichia coli; source PathBank
L-Glutamic acid => Oxoglutaric acid; enzyme: Acetylornithine/succinyldiaminopimelate aminotransferase; found in 1 microbe, among them Escherichia coli; source PathBank
L-Glutamic acid => L-Alanine; enzyme: Glutamate-pyruvate aminotransferase AlaA; found in 1 microbe, among them Escherichia coli; source PathBank
L-Valine => L-Alanine; enzyme: Valine--pyruvate aminotransferase; found in 1 microbe, among them Escherichia coli; source PathBank
L-Glutamic acid => Oxoglutaric acid; enzyme: Branched-chain-amino-acid aminotransferase; found in 1 microbe, among them Escherichia coli; source PathBank
L-Glutamic acid => L-Aspartic acid; enzyme: Aspartate aminotransferase; found in 1 microbe, among them Escherichia coli; source PathBank
Oxoglutaric acid => L-Glutamic acid; enzyme: Putrescine aminotransferase; found in 1 microbe, among them Escherichia coli; source PathBank
gamma-Aminobutyric acid => L-Glutamic acid; enzyme: 4-aminobutyrate aminotransferase GabT; found in 1 microbe, among them Escherichia coli; source PathBank
L-Glutamic acid => Oxoglutaric acid; enzyme: Phosphoserine aminotransferase; found in 1 microbe, among them Escherichia coli; source PathBank
L-Glutamic acid => L-Tyrosine; enzyme: Aromatic-amino-acid aminotransferase; found in 1 microbe, among them Escherichia coli; source PathBank
L-Glutamic acid => L-Phenylalanine; enzyme: Aspartate aminotransferase; found in 1 microbe, among them Escherichia coli; source PathBank
L-Glutamic acid => Oxoglutaric acid; enzyme: Histidinol-phosphate aminotransferase; found in 1 microbe, among them Escherichia coli; source PathBank
L-Glutamic acid => Oxoglutaric acid; enzyme: Aromatic-amino-acid aminotransferase; found in 1 microbe, among them Escherichia coli; source PathBank
L-Glutamic acid => L-Isoleucine; enzyme: Branched-chain-amino-acid aminotransferase; found in 1 microbe, among them Escherichia coli; source PathBank
L-Glutamine => L-Glutamic acid; enzyme: Glutamine--fructose-6-phosphate aminotransferase [isomerizing]; found in 1 microbe, among them Escherichia coli; source PathBank
L-Glutamic acid => Oxoglutaric acid; enzyme: UDP-4-amino-4-deoxy-L-arabinose--oxoglutarate aminotransferase; found in 1 microbe, among them Escherichia coli; source PathBank
L-Phenylalanine => Oxoglutaric acid; enzyme: Aromatic-amino-acid aminotransferase; found in 1 microbe, among them Escherichia coli; source PathBank
Oxoglutaric acid => L-Glutamic acid; enzyme: Aspartate aminotransferase; found in 1 microbe, among them Escherichia coli; source PathBank
L-Glutamic acid => L-Aspartic acid; enzyme: Aspartate aminotransferase, mitochondrial; found in 1 microbe; source PathBank
L-Alanine => L-Glutamic acid; enzyme: Probable alanine aminotransferase, mitochondrial; found in 1 microbe; source PathBank
L-Aspartic acid => L-Glutamic acid; enzyme: Aspartate aminotransferase, mitochondrial; found in 1 microbe; source PathBank
Oxoglutaric acid => L-Glutamic acid; enzyme: Ornithine aminotransferase; found in 1 microbe; source PathBank
Oxoglutaric acid => L-Glutamic acid; enzyme: 4-aminobutyrate aminotransferase; found in 1 microbe; source PathBank
Ethylene glycol => Diaminopimelic acid; enzyme: Adenosylmethionine-8-amino-7-oxononanoate aminotransferase; found in 1 microbe, among them Saccharomyces cerevisiae; source PathBank
gamma-Aminobutyric acid => L-Glutamic acid; enzyme: Acetylornithine aminotransferase, mitochondrial; found in 1 microbe; source PathBank
L-Phenylalanine => 2-Ketobutyric acid; enzyme: Aromatic amino acid aminotransferase 2; found in 1 microbe, among them Saccharomyces cerevisiae; source PathBank
L-Glutamic acid => Oxoglutaric acid; enzyme: Phosphoserine aminotransferase; found in 1 microbe; source PathBank
Glyoxylic acid => Glycine; enzyme: Alanine--glyoxylate aminotransferase 1; found in 1 microbe; source PathBank
L-Glutamine => L-Glutamic acid; enzyme: Glutamine--fructose-6-phosphate aminotransferase [isomerizing]; found in 1 microbe, among them Saccharomyces cerevisiae; source PathBank
L-Glutamic acid => Oxoglutaric acid; enzyme: Histidinol-phosphate aminotransferase; found in 1 microbe; source PathBank
L-Alanine => L-Phenylalanine; enzyme: Aromatic amino acid aminotransferase 2; found in 1 microbe; source PathBank
L-Glutamic acid => L-Phenylalanine; enzyme: Aromatic/aminoadipate aminotransferase 1; found in 1 microbe; source PathBank
L-Alanine => L-Tyrosine; enzyme: Aromatic amino acid aminotransferase 2; found in 1 microbe; source PathBank
L-Glutamic acid => L-Tyrosine; enzyme: Aromatic/aminoadipate aminotransferase 1; found in 1 microbe; source PathBank
Oxoglutaric acid => L-Glutamic acid; enzyme: Aromatic/aminoadipate aminotransferase 1; found in 1 microbe; source PathBank
L-Tryptophan => L-Phenylalanine; enzyme: Aromatic amino acid aminotransferase 2; found in 1 microbe; source PathBank
Oxoglutaric acid => L-Glutamic acid; enzyme: Branched-chain-amino-acid aminotransferase, mitochondrial; found in 1 microbe; source PathBank
Oxoglutaric acid => L-Glutamic acid; enzyme: Branched-chain-amino-acid aminotransferase, cytosolic; found in 1 microbe; source PathBank
L-Isoleucine => L-Glutamic acid; enzyme: Branched-chain-amino-acid aminotransferase, mitochondrial; found in 1 microbe; source PathBank
L-Isoleucine => (S)-3-methyl-2-oxovaleric acid; enzyme: Branched-chain-amino-acid aminotransferase, cytosolic; found in 1 microbe; source PathBank
Ornithine => L-Glutamic-gamma-semialdehyde; enzyme: Ornithine aminotransferase; found in 38 microbes, among them Staphylococcus carnosus, Macrococcus caseolyticus, Bacillus cereus, Brevibacillus brevis, Bacillus anthracis, Exiguobacterium sp. AT1b, Geobacillus sp. WCH70, Bacillus subtilis, Staphylococcus aureus, Staphylococcus saprophyticus, Staphylococcus epidermidis, Bordetella pertussis, Bordetella parapertussis, Bordetella bronchiseptica, Bradyrhizobium japonicum, Oceanobacillus iheyensis, Bacillus halodurans, Saccharomyces cerevisiae, Kluyveromyces lactis, Aspergillus nidulans, Schizosaccharomyces pombe; source RHEA
Ornithine => L-Glutamic-gamma-semialdehyde; enzyme: Ornithine aminotransferase; found in 1 microbe, among them Saccharomyces cerevisiae; source RHEA
alpha-Ketoglutarate => L-Glutamic acid; enzyme: Aromatic-amino-acid aminotransferase 1; found in 12 microbes; source RHEA
alpha-Ketoglutarate => L-Glutamic acid; enzyme: Putrescine aminotransferase; found in 47 microbes, among them Escherichia coli, Enterobacter sp. 638, Klebsiella pneumoniae, Cronobacter sakazakii, Citrobacter koseri, Salmonella enterica, Escherichia fergusonii, Shigella flexneri, Shigella boydii, Shigella sonnei, Pectobacterium atrosepticum; source RHEA
L-Methionine => 4-methylsulfanyl-2-oxobutanoic acid; enzyme: Methionine aminotransferase; found in 1 microbe, among them Escherichia coli; source RHEA
4-methylsulfanyl-2-oxobutanoic acid => L-Methionine; enzyme: Aromatic amino acid aminotransferase 2; found in 2 microbes, among them Saccharomyces cerevisiae; source RHEA
Ornithine => L-Alanine; enzyme: Ornithine aminotransferase; found in 38 microbes, among them Bacillus halodurans, Bacillus anthracis, Bacillus cereus, Bacillus subtilis, Bordetella bronchiseptica, Bordetella parapertussis, Bordetella pertussis, Bradyrhizobium japonicum, Brevibacillus brevis, Aspergillus nidulans, Exiguobacterium sp. AT1b, Geobacillus sp. WCH70, Kluyveromyces lactis, Macrococcus caseolyticus, Oceanobacillus iheyensis, Saccharomyces cerevisiae, Schizosaccharomyces pombe, Staphylococcus aureus, Staphylococcus carnosus, Staphylococcus epidermidis, Staphylococcus saprophyticus; source RHEA
2-Oxoarginine => L-Arginine; enzyme: Ornithine aminotransferase; found in 38 microbes, among them Bacillus halodurans, Bacillus anthracis, Bacillus cereus, Bacillus subtilis, Bordetella bronchiseptica, Bordetella parapertussis, Bordetella pertussis, Bradyrhizobium japonicum, Brevibacillus brevis, Aspergillus nidulans, Exiguobacterium sp. AT1b, Geobacillus sp. WCH70, Kluyveromyces lactis, Macrococcus caseolyticus, Oceanobacillus iheyensis, Saccharomyces cerevisiae, Schizosaccharomyces pombe, Staphylococcus aureus, Staphylococcus carnosus, Staphylococcus epidermidis, Staphylococcus saprophyticus; source RHEA
2-oxosuccinamate => L-Asparagine; enzyme: Ornithine aminotransferase; found in 38 microbes, among them Bacillus halodurans, Bacillus anthracis, Bacillus cereus, Bacillus subtilis, Bordetella bronchiseptica, Bordetella parapertussis, Bordetella pertussis, Bradyrhizobium japonicum, Brevibacillus brevis, Aspergillus nidulans, Exiguobacterium sp. AT1b, Geobacillus sp. WCH70, Kluyveromyces lactis, Macrococcus caseolyticus, Oceanobacillus iheyensis, Saccharomyces cerevisiae, Schizosaccharomyces pombe, Staphylococcus aureus, Staphylococcus carnosus, Staphylococcus epidermidis, Staphylococcus saprophyticus; source RHEA
Oxalacetic acid => L-Aspartic acid; enzyme: Ornithine aminotransferase; found in 38 microbes, among them Bacillus halodurans, Bacillus anthracis, Bacillus cereus, Bacillus subtilis, Bordetella bronchiseptica, Bordetella parapertussis, Bordetella pertussis, Bradyrhizobium japonicum, Brevibacillus brevis, Aspergillus nidulans, Exiguobacterium sp. AT1b, Geobacillus sp. WCH70, Kluyveromyces lactis, Macrococcus caseolyticus, Oceanobacillus iheyensis, Saccharomyces cerevisiae, Schizosaccharomyces pombe, Staphylococcus aureus, Staphylococcus carnosus, Staphylococcus epidermidis, Staphylococcus saprophyticus; source RHEA
3-Mercaptopyruvic acid => L-Cysteine; enzyme: Ornithine aminotransferase; found in 38 microbes, among them Bacillus halodurans, Bacillus anthracis, Bacillus cereus, Bacillus subtilis, Bordetella bronchiseptica, Bordetella parapertussis, Bordetella pertussis, Bradyrhizobium japonicum, Brevibacillus brevis, Aspergillus nidulans, Exiguobacterium sp. AT1b, Geobacillus sp. WCH70, Kluyveromyces lactis, Macrococcus caseolyticus, Oceanobacillus iheyensis, Saccharomyces cerevisiae, Schizosaccharomyces pombe, Staphylococcus aureus, Staphylococcus carnosus, Staphylococcus epidermidis, Staphylococcus saprophyticus; source RHEA
2-Keto-glutaramic acid => L-Glutamine; enzyme: Ornithine aminotransferase; found in 38 microbes, among them Bacillus halodurans, Bacillus anthracis, Bacillus cereus, Bacillus subtilis, Bordetella bronchiseptica, Bordetella parapertussis, Bordetella pertussis, Bradyrhizobium japonicum, Brevibacillus brevis, Aspergillus nidulans, Exiguobacterium sp. AT1b, Geobacillus sp. WCH70, Kluyveromyces lactis, Macrococcus caseolyticus, Oceanobacillus iheyensis, Saccharomyces cerevisiae, Schizosaccharomyces pombe, Staphylococcus aureus, Staphylococcus carnosus, Staphylococcus epidermidis, Staphylococcus saprophyticus; source RHEA
Oxoglutaric acid => L-Glutamic acid; enzyme: Ornithine aminotransferase; found in 38 microbes, among them Bacillus halodurans, Bacillus anthracis, Bacillus cereus, Bacillus subtilis, Bordetella bronchiseptica, Bordetella parapertussis, Bordetella pertussis, Bradyrhizobium japonicum, Brevibacillus brevis, Aspergillus nidulans, Exiguobacterium sp. AT1b, Geobacillus sp. WCH70, Kluyveromyces lactis, Macrococcus caseolyticus, Oceanobacillus iheyensis, Saccharomyces cerevisiae, Schizosaccharomyces pombe, Staphylococcus aureus, Staphylococcus carnosus, Staphylococcus epidermidis, Staphylococcus saprophyticus; source RHEA
Glyoxylic acid => Glycine; enzyme: Ornithine aminotransferase; found in 38 microbes, among them Bacillus halodurans, Bacillus anthracis, Bacillus cereus, Bacillus subtilis, Bordetella bronchiseptica, Bordetella parapertussis, Bordetella pertussis, Bradyrhizobium japonicum, Brevibacillus brevis, Aspergillus nidulans, Exiguobacterium sp. AT1b, Geobacillus sp. WCH70, Kluyveromyces lactis, Macrococcus caseolyticus, Oceanobacillus iheyensis, Saccharomyces cerevisiae, Schizosaccharomyces pombe, Staphylococcus aureus, Staphylococcus carnosus, Staphylococcus epidermidis, Staphylococcus saprophyticus; source RHEA
3-Methyl-2-oxovaleric acid => L-Isoleucine; enzyme: Ornithine aminotransferase; found in 38 microbes, among them Bacillus halodurans, Bacillus anthracis, Bacillus cereus, Bacillus subtilis, Bordetella bronchiseptica, Bordetella parapertussis, Bordetella pertussis, Bradyrhizobium japonicum, Brevibacillus brevis, Aspergillus nidulans, Exiguobacterium sp. AT1b, Geobacillus sp. WCH70, Kluyveromyces lactis, Macrococcus caseolyticus, Oceanobacillus iheyensis, Saccharomyces cerevisiae, Schizosaccharomyces pombe, Staphylococcus aureus, Staphylococcus carnosus, Staphylococcus epidermidis, Staphylococcus saprophyticus; source RHEA
Ketoleucine => L-Leucine; enzyme: Ornithine aminotransferase; found in 38 microbes, among them Bacillus halodurans, Bacillus anthracis, Bacillus cereus, Bacillus subtilis, Bordetella bronchiseptica, Bordetella parapertussis, Bordetella pertussis, Bradyrhizobium japonicum, Brevibacillus brevis, Aspergillus nidulans, Exiguobacterium sp. AT1b, Geobacillus sp. WCH70, Kluyveromyces lactis, Macrococcus caseolyticus, Oceanobacillus iheyensis, Saccharomyces cerevisiae, Schizosaccharomyces pombe, Staphylococcus aureus, Staphylococcus carnosus, Staphylococcus epidermidis, Staphylococcus saprophyticus; source RHEA
2-Keto-6-aminocaproate => L-Lysine; enzyme: Ornithine aminotransferase; found in 38 microbes, among them Bacillus halodurans, Bacillus anthracis, Bacillus cereus, Bacillus subtilis, Bordetella bronchiseptica, Bordetella parapertussis, Bordetella pertussis, Bradyrhizobium japonicum, Brevibacillus brevis, Aspergillus nidulans, Exiguobacterium sp. AT1b, Geobacillus sp. WCH70, Kluyveromyces lactis, Macrococcus caseolyticus, Oceanobacillus iheyensis, Saccharomyces cerevisiae, Schizosaccharomyces pombe, Staphylococcus aureus, Staphylococcus carnosus, Staphylococcus epidermidis, Staphylococcus saprophyticus; source RHEA
2-Oxo-4-methylthiobutanoic acid => L-Methionine; enzyme: Ornithine aminotransferase; found in 38 microbes, among them Bacillus halodurans, Bacillus anthracis, Bacillus cereus, Bacillus subtilis, Bordetella bronchiseptica, Bordetella parapertussis, Bordetella pertussis, Bradyrhizobium japonicum, Brevibacillus brevis, Aspergillus nidulans, Exiguobacterium sp. AT1b, Geobacillus sp. WCH70, Kluyveromyces lactis, Macrococcus caseolyticus, Oceanobacillus iheyensis, Saccharomyces cerevisiae, Schizosaccharomyces pombe, Staphylococcus aureus, Staphylococcus carnosus, Staphylococcus epidermidis, Staphylococcus saprophyticus; source RHEA
Phenylpyruvic acid => L-Phenylalanine; enzyme: Ornithine aminotransferase; found in 38 microbes, among them Bacillus halodurans, Bacillus anthracis, Bacillus cereus, Bacillus subtilis, Bordetella bronchiseptica, Bordetella parapertussis, Bordetella pertussis, Bradyrhizobium japonicum, Brevibacillus brevis, Aspergillus nidulans, Exiguobacterium sp. AT1b, Geobacillus sp. WCH70, Kluyveromyces lactis, Macrococcus caseolyticus, Oceanobacillus iheyensis, Saccharomyces cerevisiae, Schizosaccharomyces pombe, Staphylococcus aureus, Staphylococcus carnosus, Staphylococcus epidermidis, Staphylococcus saprophyticus; source RHEA
Hydroxypyruvic acid => L-Serine; enzyme: Ornithine aminotransferase; found in 38 microbes, among them Bacillus halodurans, Bacillus anthracis, Bacillus cereus, Bacillus subtilis, Bordetella bronchiseptica, Bordetella parapertussis, Bordetella pertussis, Bradyrhizobium japonicum, Brevibacillus brevis, Aspergillus nidulans, Exiguobacterium sp. AT1b, Geobacillus sp. WCH70, Kluyveromyces lactis, Macrococcus caseolyticus, Oceanobacillus iheyensis, Saccharomyces cerevisiae, Schizosaccharomyces pombe, Staphylococcus aureus, Staphylococcus carnosus, Staphylococcus epidermidis, Staphylococcus saprophyticus; source RHEA
Indolepyruvate => L-Tryptophan; enzyme: Ornithine aminotransferase; found in 38 microbes, among them Bacillus halodurans, Bacillus anthracis, Bacillus cereus, Bacillus subtilis, Bordetella bronchiseptica, Bordetella parapertussis, Bordetella pertussis, Bradyrhizobium japonicum, Brevibacillus brevis, Aspergillus nidulans, Exiguobacterium sp. AT1b, Geobacillus sp. WCH70, Kluyveromyces lactis, Macrococcus caseolyticus, Oceanobacillus iheyensis, Saccharomyces cerevisiae, Schizosaccharomyces pombe, Staphylococcus aureus, Staphylococcus carnosus, Staphylococcus epidermidis, Staphylococcus saprophyticus; source RHEA
4-Hydroxyphenylpyruvic acid => L-Tyrosine; enzyme: Ornithine aminotransferase; found in 38 microbes, among them Bacillus halodurans, Bacillus anthracis, Bacillus cereus, Bacillus subtilis, Bordetella bronchiseptica, Bordetella parapertussis, Bordetella pertussis, Bradyrhizobium japonicum, Brevibacillus brevis, Aspergillus nidulans, Exiguobacterium sp. AT1b, Geobacillus sp. WCH70, Kluyveromyces lactis, Macrococcus caseolyticus, Oceanobacillus iheyensis, Saccharomyces cerevisiae, Schizosaccharomyces pombe, Staphylococcus aureus, Staphylococcus carnosus, Staphylococcus epidermidis, Staphylococcus saprophyticus; source RHEA
alpha-Ketoisovaleric acid => L-Valine; enzyme: Ornithine aminotransferase; found in 38 microbes, among them Bacillus halodurans, Bacillus anthracis, Bacillus cereus, Bacillus subtilis, Bordetella bronchiseptica, Bordetella parapertussis, Bordetella pertussis, Bradyrhizobium japonicum, Brevibacillus brevis, Aspergillus nidulans, Exiguobacterium sp. AT1b, Geobacillus sp. WCH70, Kluyveromyces lactis, Macrococcus caseolyticus, Oceanobacillus iheyensis, Saccharomyces cerevisiae, Schizosaccharomyces pombe, Staphylococcus aureus, Staphylococcus carnosus, Staphylococcus epidermidis, Staphylococcus saprophyticus; source RHEA